PDCD1: innate immunity interactions
Curated in InnateDB. Organism: Homo sapiens.

- PDCD1 (PD-1) physically associates with CD274 (PDL-1) (physical association). x-ray crystallography, PMID 21422170